Pathway figure: Expression differences in the amino acid metabolism pathways of the transcriptome and proteome
Paper: Transcriptome Sequencing and iTRAQ of Different Rice Cultivars Provide Insight into Molecular Mechanisms of Cold-Tolerance Response in Japonica Rice. Yan Jia, et al. Rice (N Y). 2020;13:43. PMC7310054, F7

Caption: Expression differences in the amino acid metabolism pathways of the transcriptome and proteome. a, Amino acid metabolism pathway in KEGG pathway database. b, Differentially expressed genes in the amino acid metabolism pathway of the transcriptome. c, Differentially expressed proteins in the amino acid metabolism pathway of the proteome
